# Apoptosis regulator BAX (BAX, UniProt Q07812)

Organism: Homo sapiens

## Function
Plays a role in the mitochondrial apoptotic process. Under normal conditions, BAX is largely cytosolic via constant retrotranslocation from mitochondria to the cytosol mediated by BCL2L1/Bcl-xL, which avoids accumulation of toxic BAX levels at the mitochondrial outer membrane (MOM) (PubMed:21458670). Under stress conditions, undergoes a conformation change that causes translocation to the mitochondrion membrane, leading to the release of cytochrome c that then triggers apoptosis. Promotes activation of CASP3, and thereby apoptosis.

## Regulation
Apoptosis regulator BAX inhibits (-) Apoptosis regulator Bcl-2
Apoptosis regulator BAX activates (+) Apoptosis regulator BAX